d12dg_BS (cpd11428) in ModelSEED biochemistry

formula C4636H8672O1500, charge 0, mass 88304.0

Synonyms: diglucosyl-1,2 diacylglycerol

Formed in:
- 2 UDP-glucose + 0.01 1,2-Diacyl-sn-glycerol <=> 2 UDP + 2 H+ + 0.01 d12dg_BS (rxn05282)
- UDP-glucose + m12dg_BS <=> UDP + H+ + d12dg_BS (rxn12668)
Consumed in:
- 2400 CDPglycerol + d12dg_BS <=> 2400 CMP + 2400 H+ + lipo4-24_BS (rxn05257)
- 2400 UDP-glucose + 2400 CDPglycerol + d12dg_BS <=> 2400 UDP + 2400 CMP + 4800 H+ + lipo1-24_BS (rxn05258)
- 2400 UDP-N-acetylglucosamine + 2400 CDPglycerol + d12dg_BS <=> 2400 UDP + 2400 CMP + 4800 H+ + lipo2-24_BS (rxn05259)
- 2400 H2O + 2400 ATP + 2400 D-Alanine + 2400 CDPglycerol + d12dg_BS <=> 2400 PPi + 2400 AMP + 2400 CMP + 4800 H+ + lipo3-24_BS (rxn05264)
- UDP-glucose + d12dg_BS <=> UDP + H+ + t12dg_BS (rxn12669)